Organism: Chlamydomonas reinhardtii (Chlamydomonas smithii)

Sub-pathway: phosphatidylglycerol from CDP-diacylglycerol
Step 2 of 2: Phosphatidylglycerophosphate phosphatase 1, chloroplastic, gene PGPP1, UniProt A0A2K3DU55, EC 3.1.3.27
  a 1,2-diacyl-sn-glycero-3-phospho-(1'-sn-glycero-3'-phosphate) + H2O => a 1,2-diacyl-sn-glycero-3-phospho-(1'-sn-glycerol) + phosphate [RHEA:33751] PMID:25910650
  Location: Plastid, chloroplast
  Function: Phosphatidylglycerophosphate phosphatase involved in the biosynthesis of phosphatidylglycerol (PG), a phosphoglycerolipid predominantly present in chloroplastic thylakoid membranes and which has important photosynthetic function (PubMed:25910650). Required for thylakoid membranes development and chloroplast function (By similarity).
  Evidence for the pathway: experimental (PMID:25910650)

Pathway: phosphatidylglycerol biosynthesis (phospholipid metabolism) in Chlamydomonas reinhardtii (Chlamydomonas smithii).
